indene
Homo sapiens, Comparative Toxicogenomics Database, MeSH C093581

Interactions in context:
- UGT1A3 protein results in increased glucuronidation of indene (PMID 15843492)
- UGT2B7 protein results in increased glucuronidation of indene (PMID 15843492)
